Organism: Bacillus subtilis 168
Source: DBTBS 4.1

Genes
Genes Synonyms Direction Genome position Function COG ID
ssuB ygaL + 961394..962161 COG1116P
ssuA yzeA + 962179..963177 COG0715P
ssuC yzeB + 963174..964004 COG0600P
ssuD yzeC + 964027..965157 COG2141C
ygaN
+ 965261..965797

 

Operon evidence: Northern blot (4.7 kb and 4.0 kb transcripts)
Reference: Van der Ploeg JR, et al. (2001)

Promoters

Binding factor Regulation Location Absolute position Binding seq.(cis-element) Experimental evidence
SigA Promoter -47:+15 961224..961285 ATTTAAAAAAGAGTTGACATATCGGAATAATTTGAATTAACATGTTATTCAAACAAAAAAAC Van der Ploeg JR, et al. (2001): PE
YjbD Negative ND ND ND Erwin KN, et al. (2005): RG DB
YrzC Negative -60:-1 961211..961270 TATCAAAAATCGTATTTAAAAAAGAGTTGACATATCGGAATAATTTGAATTAACATGTTA Even S, et al. (2006): GS HM AR

Terminator

Terminator sequence Absolute position Position from stop codon Free energy [kcal/mol] Downstream of
GTTTAACTAAAATACAGCCCCCCGAACATGGTATGATATTCAAAAAAAGGGGGCTTTTTTTCTGAAAACA
               >>>>>>>>>>>>>>>>        <<<<<<<<<<<<<<<<
965173..965212
16..55
-14.3
ssuD
CATTAGAATGGGCGGCTTCAGGCCGTCTGTTTTACAAAGCGGTA
         >>>>>>>>   <<<<<<<<
965801..965819
4..22
-15.4
ygaN

Regulated operon: ssuBACD-ygaN
